GcvB regulon
Escherichia coli K-12 MG1655, RegulonDB 14.5

Encoded by: gcvB
Also called: GcvB; PsrA11; IS145
Regulator type: small RNA
Targets: 60 genes (2 activated, 58 repressed, 0 both)
Sequences: binding site in capitals, flanks in lower case

Regulated transcription units and genes:
- cycA: cycA, D-serine/alanine/glycine:H+symporter
    repressor, site cctgaacaacACAGACAGGTACAGGAAGAAAAAAACATGGTAgatcaggtaa at -10.5 from the first gene; weak evidence (gene expression analysis). PMID 19118351
- lrp: lrp, DNA-binding transcriptional dual regulator Lrp
    repressor, site gtttcagggtCAGACAGgagtagggaa at -36.0 from the first gene; strong evidence (inferred from expression pattern; site mutation; inferred from physical interaction). PMID 21876160, 27137887
    repressor, site gtatggcgtgGACAgacgccattc at -177.5 from the first gene; strong evidence (inferred from expression pattern; site mutation; inferred from physical interaction). PMID 27137887
- csgDEFG: csgD, DNA-binding transcriptional dual regulator CsgD; csgE, curli assembly component CsgE; csgF, curli assembly component CsgF; csgG, curli secretion channel
    repressor, site tattactacaCACAGCAGTGCAACATCtgtcagtact at -84.0 from the first gene; weak evidence (inferred from expression pattern; inferred from direct assay). PMID 22250746, 29905843
- phoPQ: phoP, DNA-binding transcriptional dual regulator PhoP; phoQ, sensor histidine kinase PhoQ
    repressor, site tacactatttTAATAATTAAGACAGGGAGAAataaaaatgc at -17.0 from the first gene; strong evidence (inferred from expression pattern; site mutation). PMID 23300478
- asnB: asnB, asparagine synthetase B
    repressor, site tttaaacaagCAAACACAACAAGCAACAaataccaggt at -33.5 from the first gene; weak evidence (inferred from expression pattern; inferred from physical interaction; inferred from high throughput direct assay). PMID 30447071
- ysgA: ysgA, putative dienelactone hydrolase
    repressor, site aataccatggCAACAACACAACAatctggattt at 10.0 from the first gene; weak evidence (inferred from expression pattern; inferred from physical interaction). PMID 30447071
- tcyJ: tcyJ, cystine ABC transporter periplasmic binding protein
    repressor, site actgcaaacaGACATAACAACATtcggggtgaa at -18.0 from the first gene; weak evidence (inferred from expression pattern; inferred from high throughput direct assay). PMID 30447071
- asnA: asnA, asparagine synthetase A
    repressor, site ataagcaacaGGACGCAGGAGTataaaaaatg at -13.5 from the first gene; weak evidence (inferred from expression pattern; inferred from high throughput direct assay). PMID 30447071
- panD: panD, aspartate 1-decarboxylase proenzyme
    repressor, site ttcgttaacgACAGGGTAGAaaggtagaag at -17.5 from the first gene; weak evidence (inferred from expression pattern; inferred from high throughput direct assay). PMID 30447071
- nlpA: nlpA, lipoprotein-28
    repressor, site acatcatctaCGGACAGGGgccgcattat at 28.0 from the first gene; weak evidence (inferred from expression pattern; inferred from high throughput direct assay). PMID 30447071
- inaA: inaA, putative lipopolysaccharide kinase InaA
    repressor, site acgacgaattTAATCACTGGTGGGCAACAGAGGgcgactgggt at 40.0 from the first gene; weak evidence (inferred from expression pattern; inferred from high throughput direct assay). PMID 30447071
- acs: acs, acetyl-CoA synthetase (AMP-forming)
    repressor, site ccaaattcacAAACACACCATTCCTGCCAACATCGCAGACCGTTGCctgataaacc at 32.5 from the first gene; weak evidence (inferred from expression pattern; inferred from mutant phenotype). PMID 34543491
- asd: asd, aspartate-semialdehyde dehydrogenase
    repressor, site cacatttataCAGCACACATCtttgcaggaa at -26.0 from the first gene; weak evidence (inferred from expression pattern; inferred from mutant phenotype). PMID 34543491
- gltP: gltP, glutamate/aspartate : H+ symporter GltP
    repressor, site aaaaaatctaCAAACCAACGCAACacaattcatg at -85.5 from the first gene; weak evidence (inferred from expression pattern; inferred from mutant phenotype). PMID 34543491
- hisQ: hisQ, lysine/arginine/ornithine ABC transporter / histidine ABC transporter, membrane subunit HisQ
    repressor, site caagaggcggTAATTCACCACACACGACAggacaggcag at -21.0 from the first gene; weak evidence (inferred from expression pattern; inferred from mutant phenotype). PMID 34543491
- icd: icd, isocitrate dehydrogenase
    repressor, site tatcgcaggaCGCAAACGCATATGCAAcgtggtggca at -54.0 from the first gene; weak evidence (inferred from expression pattern; inferred from mutant phenotype). PMID 34543491
- aroP: aroP, aromatic amino acid:H+ symporter AroP
    repressor, site cttctttgatGTAAACAAATTAATACAACAaacggaattg at -77.5 from the first gene; weak evidence (inferred from expression pattern; inferred from mutant phenotype). PMID 34543491
- kgtP: kgtP, α-ketoglutarate:H+ symporter
    repressor, site tacggcaggaGACATAATGGCATGGCtgaaagtact at -3.5 from the first gene; weak evidence (inferred from expression pattern; inferred from mutant phenotype). PMID 34543491
- purU: purU, formyltetrahydrofolate deformylase
    repressor, site aggtttttccAGCAATGCATTCACtccaacgtaa at 2.5 from the first gene; weak evidence (inferred from expression pattern; inferred from mutant phenotype). PMID 34543491
- trpLEDCBA: trpL, trp operon leader peptide; trpE, anthranilate synthase subunit TrpE; trpD, anthranilate synthase subunit TrpD; trpC, fused indole-3-glycerol phosphate synthase/phosphoribosylanthranilate isomerase; trpB, tryptophan synthase subunit β; trpA, tryptophan synthase subunit α
    repressor, site gaataacaatGCAAACACAAAAACCGACtctcgaactg at 146.5 from the first gene; weak evidence (inferred from expression pattern; inferred from mutant phenotype). PMID 34543491
- mltC: mltC, membrane-bound lytic murein transglycosylase C
    repressor, site tgcataaaaaCAAACACAACACGCacccggaatg at -17.5 from the first gene; weak evidence (gene expression analysis; inferred from mutant phenotype). PMID 34543491
- rbsDACBZKR: rbsD, D-ribose pyranase; rbsA, ribose ABC transporter ATP binding subunit; rbsC, ribose ABC transporter membrane subunit; rbsB, ribose ABC transporter periplasmic binding protein; rbsZ, small regulatory RNA RbsZ; rbsK, ribokinase; rbsR, DNA-binding transcriptional dual regulator RbsR
    repressor, site tatggacatcCCGAATATGCAAAACGCAGGCAGcctcgttgtt at 3948.0 from the first gene; weak evidence (inferred from expression pattern; inferred from mutant phenotype). PMID 34543491
- aroC: aroC, chorismate synthase
    repressor, site aaagattaagTAAACACGCAAACACAACAATAACGGAGCCGTGATGGCTGGAAacacaattgg at -12.0 from the first gene; weak evidence (inferred from expression pattern; inferred from mutant phenotype). PMID 34543491
- gdhA: gdhA, glutamate dehydrogenase
    repressor, site ggttttatatCTATGGATCAGACatattctctg at 4.0 from the first gene; strong evidence (inferred from expression pattern; site mutation). PMID 34543491
    repressor, site gtcgaaaactGCAAAAGCACATGACATAAACAACATAAGCACAATCGTattaatatat at -44.5 from the first gene; weak evidence (inferred from expression pattern; inferred from mutant phenotype). PMID 34543491
- cstA: cstA, pyruvate transporter CstA
    repressor, site aaaatgtaacATCTCTATGGACacgcacacgg at -25.5 from the first gene; strong evidence (inferred from expression pattern; site mutation). PMID 34543491
- map: map, methionine aminopeptidase
    repressor, site ccgacgctgaTGGACAGAattaatggct at -8.5 from the first gene; strong evidence (inferred from expression pattern; site mutation). PMID 34543491
- ydeE: ydeE, dipeptide exporter
    repressor, site acgcactgccGGACAGACaaatgaactt at -6.5 from the first gene; strong evidence (inferred from expression pattern; site mutation). PMID 34543491
- ilvL: ilvL, ilvXGMEDA operon leader peptide
    repressor, site gaaattattaAACGCATCATAAAAATCGGCCAAAaaatatcttg at -88.5 from the first gene; weak evidence (inferred from expression pattern; inferred from mutant phenotype). PMID 34543491
- ilvM: ilvM, acetolactate synthase II subunit IlvM
    repressor, site agaaattatcATGATGCAACATCaggtcaatgt at 6.0 from the first gene; weak evidence (inferred from expression pattern; inferred from mutant phenotype). PMID 34543491
- ilvD: ilvD, dihydroxy-acid dehydratase
    repressor, site ccatttacgaGACAGACACTGGGAGTAAAtaaagtatgc at -16.0 from the first gene; strong evidence (inferred from expression pattern; site mutation). PMID 34543491
- ivbL: ivbL, ilvBN operon leader peptide
    repressor, site tgtataaataTTGTTAAACACAAAACCAACaaggtcccca at -20.5 from the first gene; weak evidence (inferred from expression pattern; inferred from mutant phenotype). PMID 34543491
- ilvB: ilvB, acetohydroxy acid synthase I subunit IlvB
    repressor, site aagttcgggcACAACATCGACGCGTAAGCgctttaccgg at 24.0 from the first gene; weak evidence (inferred from expression pattern; inferred from mutant phenotype). PMID 34543491
- oxyR: oxyR, DNA-binding transcriptional dual regulator OxyR
    activator; weak evidence (inferred from expression pattern). PMID 34829644
- rbn: rbn, ribonuclease BN
    activator, site acccgcacgcGCAATGTCACGGCAATATTGCTTAACCTGCAACATCCGACCCAGAGCGGactttggttg at 73.0 from the first gene; weak evidence (inferred from mutant phenotype; inferred from high throughput direct assay). PMID 31744883
- oppABCDF: oppA, oligopeptide ABC transporter periplasmic binding protein; oppB, murein tripeptide ABC transporter / oligopeptide ABC transporter inner membrane subunit OppB; oppC, murein tripeptide ABC transporter / oligopeptide ABC transporter inner membrane subunit OppC; oppD, murein tripeptide ABC transporter / oligopeptide ABC transporter ATP binding subunit OppD; oppF, murein tripeptide ABC transporter / oligopeptide ABC transporter ATP binding subunit OppF
    repressor, site gtaattataaTGAGGGAGTCCAAAAAACAATGACCAACATCACCAAGAGaagtttagta at 0.0 from the first gene; weak evidence (inferred from genetic interaction; inferred from expression pattern; inferred from high throughput direct assay). PMID 10972807, 18312576, 36860088
- dppABCDF: dppA, dipeptide ABC transporter periplasmic binding protein; dppB, dipeptide ABC transporter membrane subunit DppB; dppC, dipeptide ABC transporter membrane subunit DppC; dppD, dipeptide ABC transporter ATP binding subunit DppD; dppF, dipeptide ABC transporter ATP binding subunit DppF
    repressor, site caacccactgCAAAGGGTTAAAACAACAAACATCACAATTGGAgcagaataat at -25.0 from the first gene; weak evidence (inferred from genetic interaction). PMID 17264113, 18312576
- sstT: sstT, serine/threonine:Na+ symporter
    repressor, site gggatgtgcgACAACACAATgaaaggatcg at -19.5 from the first gene; weak evidence (inferred from expression pattern; inferred from mutant phenotype). PMID 18952787
